NOD-like receptor signaling pathway
Apoptosis, Toll-like, RIG-I-like and NOD-like Receptors Are Pathways Jointly Induced by Diverse Respiratory Bacterial and Viral Pathogens. Isidoro Martínez, et al. Front Microbiol. 2017;8:276. PMC5331050, Figure 5

NOD-like receptor signaling pathway. This is a simplified version of the KEGG pathway, shown in Supplementary Figure .

Text mining of the figure suggests these Homo sapiens genes: NOD1, TAB1, NOD2, TAB2, TAB3, IL1B
